Organism: Homo sapiens
Category: Metabolic

Summary:
Metabolites of sildenafil are predicted with biotransformer.

Proteins:
Cytochrome P450 3A4 (CYP3A4, P08684)

Compounds and other labels in the diagram:
Liver; Olopatadine

References:
PMID 35536252, PMID 11181494, PMID 3460094, PMID 3267210

Pathway: Olopatadine Predicted Metabolism Pathway (SMP0174670)